Organism: Pseudomonas aeruginosa PAO1
Location: Cytoplasmic Membrane
General function: transport, response to antibiotic, transmembrane transport

Reactions
Xenobiotic + Water + ATP => Xenobiotic + phosphate + ADP

Gene Ontology
Component: membrane
Process: transport; response to antibiotic; transmembrane transport

Protein: multidrug resistance protein (PA5159); also called emrA; pmrA